MNXR109293: D-aspartate:2-oxoglutarate aminotransferase

Reaction: (4R)-4-hydroxy-2-oxoglutarate (MNXM1106168) + D-aspartate (MNXM1364496) = (4S)-4-hydroxy-L-glutamate (MNXM1371442) + oxaloacetate (MNXM46)
Mass and charge balanced.
Compounds:
- (4R)-4-hydroxy-2-oxoglutarate (MNXM1106168; chebi:62213), C5H4O6, charge -2, SMILES O=C([O-])C(=O)C[C@@H](O)C(=O)[O-]
- D-aspartate (MNXM1364496; chebi:29990), C4H6NO4, charge -1, SMILES [NH3+][C@H](CC(=O)[O-])C(=O)[O-]
- (4S)-4-hydroxy-L-glutamate (MNXM1371442; chebi:6331), C5H8NO5, charge -1, SMILES [NH3+][C@@H](C[C@@H](O)C(=O)[O-])C(=O)[O-]
- oxaloacetate (MNXM46; chebi:16452), C4H2O5, charge -2, SMILES O=C([O-])CC(=O)C(=O)[O-]
EC numbers: 2.6.1.21 (D-amino-acid transaminase)

The same reaction in each source database:
- KEGG R05053 (D-aspartate:2-oxoglutarate aminotransferase): D-Aspartate + (4R)-4-Hydroxy-2-oxoglutarate <=> Oxaloacetate + L-erythro-4-Hydroxyglutamate
- ModelSEED rxn39478 (D-aspartate:2-oxoglutarate aminotransferase): D-Aspartate + D-4-Hydroxy-2-oxoglutarate = Oxaloacetate + L-erythro-4-Hydroxyglutamate
